arpp19a (ZFIN:ZDB-GENE-040426-1281)
GO-CAM causal activity model. Organism: Danio rerio.

Annotated activities:
- arpp19a acts causally upstream of or within positive regulation of gluconeogenesis [GO_REF:0000024]
- arpp19a has potassium channel regulator activity [GO_REF:0000024]
- arpp19a has signaling receptor binding [GO_REF:0000024]